Organism: Homo sapiens
Source: CollecTRI2
Regulator class: transcription cofactor
Content: signed links from curated resources and from text mining of abstracts (ExTRI2); counts in brackets are statements of an increase or a decrease

Activated targets (2):
- BCOR (BCL6 corepressor): ExTRI2 (2 up, 0 down); PMID 27914109
- GRIN2B (glutamate ionotropic receptor NMDA type subunit 2B): ExTRI2; PMID 19081374

Repressed targets (3):
- CCL2 (C-C motif chemokine ligand 2): ExTRI2; PMID 30976389
- CXCL10 (C-X-C motif chemokine ligand 10): ExTRI2; PMID 30976389
- EGF (epidermal growth factor): ExTRI2; PMID 9556923

Regulator: SS18L1 (SS18L1 subunit of BAF chromatin remodeling complex)
